# HTR1D
Organism: Homo sapiens
Identifier: P28221
Protein name: 5-hydroxytryptamine receptor 1D

Regulation collected from pathway and interaction resources:
1. SLC18A1+TPH1 complex acts on HTR1D [CellChatDB, CellPhoneDB; PMID 23328530]
2. SLC18A1+TPH2 complex acts on HTR1D [CellChatDB, CellPhoneDB; PMID 23328530]
3. SLC18A2+TPH1 complex acts on HTR1D [CellChatDB, CellPhoneDB; PMID 23328530]
4. SLC18A2+TPH2 complex acts on HTR1D [CellChatDB, CellPhoneDB; PMID 23328530]
5. SLC6A4+TPH1 complex acts on HTR1D [CellChatDB, CellPhoneDB; PMID 23328530]
6. SLC6A4+TPH2 complex acts on HTR1D [CellChatDB, CellPhoneDB; PMID 23328530]
7. TPH1 (Tryptophan 5-hydroxylase 1) activates HTR1D [CellTalkDB, Fantom5, HPMR, Wang, iTALK; PMID 32196115]
8. Signalling regulators without a cited paper, each acts on HTR1D: DDC [CellChatDB, CellPhoneDB]
9. AR (Androgen receptor) regulates transcription of HTR1D [HTRIdb; PMID 20610535]
10. 5202 acts on HTR1D [Guide2Pharma; PMID 10431754, 1565658, 1652050, 8957260, 8967979, 9208142, 9776361]
11. 7048566 acts on HTR1D [Guide2Pharma; PMID 9774213]
12. Binding partners, no direction known: S1PR1 [HPRD, SPIKE; PMID 11854302, 16189514]

Intercellular roles and location: adhesion, cell adhesion, cell surface, extracellular, plasma membrane, plasma membrane transmembrane, receptor, transmembrane